# EPHA signalling
Organism: Homo sapiens
Source: CellChatDB v2

Ligand -> receptor pairs (+ joins subunits):
EFNA1 -> EPHA1 (cell-cell contact; PMID 15114347)
EFNA1 -> EPHA2 (cell-cell contact; PMID 15114347)
EFNA1 -> EPHA3 (cell-cell contact; PMID 15114347)
EFNA1 -> EPHA4 (cell-cell contact; PMID 15114347)
EFNA1 -> EPHA5 (cell-cell contact; PMID 15114347)
EFNA1 -> EPHA7 (cell-cell contact; PMID 15114347)
EFNA1 -> EPHA8 (cell-cell contact; PMID 15114347)
EFNA2 -> EPHA1 (cell-cell contact; PMID 15114347)
EFNA2 -> EPHA2 (cell-cell contact; PMID 15114347)
EFNA2 -> EPHA3 (cell-cell contact; PMID 15114347)
EFNA2 -> EPHA4 (cell-cell contact; PMID 15114347)
EFNA2 -> EPHA5 (cell-cell contact; PMID 15114347)
EFNA2 -> EPHA7 (cell-cell contact; PMID 15114347)
EFNA2 -> EPHA8 (cell-cell contact; PMID 15114347)
EFNA3 -> EPHA1 (cell-cell contact; PMID 15114347)
EFNA3 -> EPHA2 (cell-cell contact; PMID 15114347)
EFNA3 -> EPHA3 (cell-cell contact; PMID 15114347)
EFNA3 -> EPHA4 (cell-cell contact; PMID 15114347)
EFNA3 -> EPHA5 (cell-cell contact; PMID 15114347)
EFNA3 -> EPHA7 (cell-cell contact; PMID 15114347)
EFNA3 -> EPHA8 (cell-cell contact; PMID 15114347)
EFNA4 -> EPHA1 (cell-cell contact; PMID 15114347)
EFNA4 -> EPHA2 (cell-cell contact; PMID 15114347)
EFNA4 -> EPHA3 (cell-cell contact; PMID 15114347)
EFNA4 -> EPHA4 (cell-cell contact; PMID 15114347)
EFNA4 -> EPHA5 (cell-cell contact; PMID 15114347)
EFNA4 -> EPHA7 (cell-cell contact; PMID 15114347)
EFNA4 -> EPHA8 (cell-cell contact; PMID 15114347)
EFNA5 -> EPHA1 (cell-cell contact; PMID 15114347)
EFNA5 -> EPHA2 (cell-cell contact; PMID 15114347)
EFNA5 -> EPHA3 (cell-cell contact; PMID 15114347)
EFNA5 -> EPHA4 (cell-cell contact; PMID 15114347)
EFNA5 -> EPHA5 (cell-cell contact; PMID 15114347)
EFNA5 -> EPHA7 (cell-cell contact; PMID 15114347)
EFNA5 -> EPHA8 (cell-cell contact; PMID 15114347)
EFNA5 -> EPHB2 (cell-cell contact; PMID 15107857, 15114347)

Ligand-side genes: EFNA1 (Ephrin-A1); EFNA2 (Ephrin-A2); EFNA3 (Ephrin-A3); EFNA4 (Ephrin-A4); EFNA5 (Ephrin-A5)
Receptor genes: EPHA1 (Ephrin type-A receptor 1); EPHA2 (Ephrin type-A receptor 2); EPHA3 (Ephrin type-A receptor 3); EPHA4 (Ephrin type-A receptor 4); EPHA5 (Ephrin type-A receptor 5); EPHA7 (Ephrin type-A receptor 7); EPHA8 (Ephrin type-A receptor 8); EPHB2 (Ephrin type-B receptor 2)